MIC26 (SGD:S000003467)
Organism: Saccharomyces cerevisiae S288C
Type: Gene Ontology causal activity model

Annotated activities:
- MIC26 acts causally upstream of or within negative regulation of protein oligomerization (primary input MIC10) [mutant phenotype: PMID 29733859]
- MIC26 has no recorded molecular function [no data found: GO_REF:0000015]
- MIC26 acts in cristae formation [mutant phenotype: PMID 22009199]
Other statements:
- MIC26 (located in mitochondrial crista junction) [direct assay: PMID 22009199]
- MIC26 (located in mitochondrion) [high throughput direct assay: PMID 16823961]
- MIC26 (part of MICOS complex) [direct assay: PMID 21987634]